Organism: Streptococcus pyogenes serotype M3 (strain ATCC BAA-595 / MGAS315)

Member: Thymidylate synthase, gene thyA (SpyM3_0601), UniProt P0DG66, EC 2.1.1.45
  dUMP + (6R)-5,10-methylene-5,6,7,8-tetrahydrofolate = 7,8-dihydrofolate + dTMP [RHEA:12104]
  Location: Cytoplasm
  Function: Catalyzes the reductive methylation of 2'-deoxyuridine-5'-monophosphate (dUMP) to 2'-deoxythymidine-5'-monophosphate (dTMP) while utilizing 5,10-methylenetetrahydrofolate (mTHF) as the methyl donor and reductant in the reaction, yielding dihydrofolate (DHF) as a by-product. This enzymatic reaction provides an intracellular de novo source of dTMP, an essential precursor for DNA biosynthesis.
  Evidence for the pathway: by sequence model

Pathway: dTTP biosynthesis (pyrimidine metabolism) in Streptococcus pyogenes serotype M3 (strain ATCC BAA-595 / MGAS315).
